Fibrillin-2 (gene FBN2, UniProt P35556, HMDBP07680, locus 5q23-q31)

Organism: Homo sapiens
Location: Secreted; extracellular space; extracellular matrix
General function: Involved in calcium ion binding
Specific function: Fibrillins are structural components of 10-12 nm extracellular calcium-binding microfibrils, which occur either in association with elastin or in elastin-free bundles. Fibrillin-2- containing microfibrils regulate the early process of elastic fiber assembly
Domains: EGF_CA (PF07645), TB (PF00683)

Associated metabolites:
Calcium; Elastin; TGF-beta

Gene Ontology:
Component: proteinaceous extracellular matrix; extracellular matrix; extracellular region part
Function: calcium ion binding; extracellular matrix structural constituent; structural molecule activity; ion binding; binding; metal ion binding; cation binding

References:
PMID 19159218, PMID 14702039, PMID 15372022, PMID 1852206, PMID 8120105, PMID 7493032, PMID 9714438, PMID 9737771, PMID 10797416, PMID 11754102, PMID 19006240